Data on one enzyme class from the literature (BRENDA)
Reaction: dolichyl beta-D-glucosyl phosphate + D-Glc-alpha-(1->3)-D-Glc-alpha-(1->3)-D-Man-alpha-(1->2)-D-Man-alpha-(1->2)-D-Man-alpha-(1->3)-[D-Man-alpha-(1->2)-D-Man-alpha-(1->3)-[D-Man-alpha-(1->2)-D-Man-alpha-(1->6)]-D-Man-alpha-(1->6)]-D-Man-beta-(1->4)-D-GlcNAc-beta-(1->4)-D-GlcNAc-diphosphodolichol = D-Glc-alpha-(1->2)-D-Glc-alpha-(1->3)-D-Glc-alpha-(1->3)-D-Man-alpha-(1->2)-D-Man-alpha-(1->2)-D-Man-alpha-(1->3)-[D-Man-alpha-(1->2)-D-Man-alpha-(1->3)-[D-Man-alpha-(1->2)-D-Man-alpha-(1->6)]-D-Man-alpha-(1->6)]-D-Man-beta-(1->4)-D-GlcNAc-beta-(1->4)-D-GlcNAc-diphosphodolichol + dolichyl phosphate

Natural substrates and products:
- dolichyl beta-D-glucosyl phosphate + D-Glc-alpha-(1->3)-D-Glc-alpha-(1->3)-D-Man-alpha-(1->2)-D-Man-alpha-(1->2)-D-Man-alpha-(1->3)-[D-Man-alpha-(1->2)-D-Man-alpha-(1->3)-[D-Man-alpha-(1->2)-D-Man-alpha-(1->6)]-D-Man-alpha-(1->6)]-D-Man-beta-(1->4)-D-GlcNAc-beta-(1->4)-D-GlcNAc-diphosphodolichol -> D-Glc-alpha-(1->2)-D-Glc-alpha-(1->3)-D-Glc-alpha-(1->3)-D-Man-alpha-(1->2)-D-Man-alpha-(1->2)-D-Man-alpha-(1->3)-[D-Man-alpha-(1->2)-D-Man-alpha-(1->3)-[D-Man-alpha-(1->2)-D-Man-alpha-(1->6)]-D-Man-alpha-(1->6)]-D-Man-beta-(1->4)-D-GlcNAc-beta-(1->4)-D-GlcNAc-diphosphodolichol + dolichyl phosphate (lipid-linked Glc1Man9GlcNAc2 oligosaccharide is not a substrate for the ALG10 transferase. Alg10p is a highly specific alpha-1,2 glucosyltransferase. alg10 mutant strains accumulate lipid-linked Glc2Man9GlcNAc2. Hypoglycosylation of secreted proteins in alg10 deletion strains demonstrates that the terminal alpha-1,2-linked glucose residue is a key element in substrate recognition by the oligosaccharyltransferase. This ensures that primarily completely assembled oligosaccharide is transferred to protein); Saccharomyces cerevisiae [Burda 1998]

Substrates and products:
- dolichyl beta-D-glucosyl phosphate + D-Glc-alpha-(1->3)-D-Glc-alpha-(1->3)-D-Man-alpha-(1->2)-D-Man-alpha-(1->2)-D-Man-alpha-(1->3)-[D-Man-alpha-(1->2)-D-Man-alpha-(1->3)-[D-Man-alpha-(1->2)-D-Man-alpha-(1->6)]-D-Man-alpha-(1->6)]-D-Man-beta-(1->4)-D-GlcNAc-beta-(1->4)-D-GlcNAc-diphosphodolichol -> D-Glc-alpha-(1->2)-D-Glc-alpha-(1->3)-D-Glc-alpha-(1->3)-D-Man-alpha-(1->2)-D-Man-alpha-(1->2)-D-Man-alpha-(1->3)-[D-Man-alpha-(1->2)-D-Man-alpha-(1->3)-[D-Man-alpha-(1->2)-D-Man-alpha-(1->6)]-D-Man-alpha-(1->6)]-D-Man-beta-(1->4)-D-GlcNAc-beta-(1->4)-D-GlcNAc-diphosphodolichol + dolichyl phosphate (product: monitoring and analyzing the radiolabeled sugars by HPLC); Saccharomyces cerevisiae [Burda 1998]

Function:
- malfunction (alg10 mutant strains accumulate lipid-linked Glc2Man9GlcNAc2. Hypoglycosylation of secreted proteins in alg10 deletion strains demonstrates that the terminal alpha-1,2-linked glucose residue is a key element in substrate recognition by the oligosaccharyltransferase. This ensures that primarily completely assembled oligosaccharide is transferred to protein); Saccharomyces cerevisiae [Burda 1998]
- physiological function (Alg10 gene deletion mutants, as well as endoplasmic reticulum lumenal mannosyltransferases (Alg3, Alg9, and Alg12), glucosyltransferases (Alg6, Alg8), or oligosaccharyltransferase subunits (Ost3, Ost5, and Ost6) deletion mutants, show decreased glycan occupancy and altered cell wall proteomes. Mutations in earlier mannosyltransferase or glucosyltransferase steps of glycan biosynthesis have stronger hypoglycosylation phenotypes, but glucosyltransferase defects are more severe); Saccharomyces cerevisiae [Zacchi 2016]
- physiological function (a homozygous Arabidopsis T-DNA insertion mutant accumulates mainly lipid-linked Glc2Man9Glc-NAc2 and displays a severe protein underglycosylation defect. Mutant plants have altered leaf size when grown in soil. The inactivation of the enzyme gene in Arabidopsis results in the activation of the unfolded protein response, increased salt sensitivity and suppression of the phenotype of alpha-glucosidase I-deficient plants); Arabidopsis thaliana [Farid 2011]
- physiological function (alg10 mutant strains accumulate lipid-linked Glc2Man9GlcNAc2. Hypoglycosylation of secreted proteins in alg10 deletion strains demonstrates that the terminal alpha-1,2-linked glucose residue is a key element in substrate recognition by the oligosaccharyltransferase. This ensures that primarily completely assembled oligosaccharide is transferred to protein. The terminal alpha-1,2 glucose residue on the lipid-bound oligosaccharide serves as a signal to indicate complete assembly of the core oligosaccharide. Once transferred to protein, the removal of this signal by glucosidase I might ensure that glycosylation sites remain glycosylated and are not deglycosylated by the oligosaccharyltransferase complex); Saccharomyces cerevisiae [Burda 1998]

Localisation:
- endoplasmic reticulum; Saccharomyces cerevisiae [Burda 1998]
- endoplasmic reticulum (compared to most GT-C superfamily enzymes, ALG10 shows two additional central membrane segments, resulting in a 1-8-4 organization with the N-terminus oriented toward the cytoplasmic face of the ER membrane and the C-terminus facing the lumen. The conserved patterns in ALG10 align with STT3 and DPY19); Homo sapiens [Albuquerque-Wendt 2019]
- endoplasmic reticulum (enzyme-GFP fusion protein, expressed in Nicotiana benthamiana); Arabidopsis thaliana [Farid 2011]

Variants:
- expression of gene in yeast is leads to complementation of the yeast DELTAalg10 mutant; Arabidopsis thaliana [Farid 2011]

pH optimum:
- 6.5; Saccharomyces cerevisiae [Burda 1998]

Temperature optimum:
- 37 °C; Saccharomyces cerevisiae [Burda 1998]

Cloning:
- expression as GFP-fusion protein in Nicotiana benthamiana; Arabidopsis thaliana [Farid 2011]

Enzyme: EC 2.4.1.256: dolichyl-P-Glc:Glc2Man9GlcNAc2-PP-dolichol alpha-1,2-glucosyltransferase.
Class: Transferases > Glycosyltransferases > Hexosyltransferases
Synonyms: ALG10, alpha1,2-glucosyltransferase, Die2
KEGG pathways: N-Glycan biosynthesis
MetaCyc pathways: protein N-glycosylation initial phase (eukaryotic)
BRENDA pathways: dolichyl-diphosphooligosaccharide biosynthesis
Protein:
- Arabidopsis thaliana [Farid 2011]
- ALG10 (Q5BKT4); Homo sapiens [Albuquerque-Wendt 2019]
- DIE2 (P50076); Saccharomyces cerevisiae [Burda 1998, Zacchi 2016]
Names used:
- ALG10; Saccharomyces cerevisiae, Arabidopsis thaliana, Homo sapiens [Burda 1998, Farid 2011, Zacchi 2016, Albuquerque-Wendt 2019]
- alpha1,2-glucosyltransferase; Arabidopsis thaliana [Farid 2011]
- Die2; Saccharomyces cerevisiae [Zacchi 2016]

References:
[Burda 1998] Burda, P.; Aebi, M. The ALG10 locus of Saccharomyces cerevisiae encodes the alpha-1,2 glucosyltransferase of the endoplasmic reticulum: the terminal glucose of the lipid-linked oligosaccharide is required for efficient N-linked glycosylation (1998), Glycobiology, 8, 455-462.
[Farid 2011] Farid, A.; Pabst, M.; Schoberer, J.; Altmann, F.; Gloessl, J.; Strasser, R. Arabidopsis thaliana alpha1,2-glucosyltransferase (ALG10) is required for efficient N-glycosylation and leaf growth (2011), Plant J., 68, 314-325.
[Zacchi 2016] Zacchi, L.F.; Schulz, B.L. SWATH-MS glycoproteomics reveals consequences of defects in the glycosylation machinery (2016), Mol. Cell. Proteomics, 15, 2435-2447.
[Albuquerque-Wendt 2019] Albuquerque-Wendt, A.; Huette, H.J.; Buettner, F.F.R.; Routier, F.H.; Bakker, H. Membrane topological model of glycosyltransferases of the GT-C superfamily (2019), Int. J. Mol. Sci., 20, 4842 .